MNXR101512: Methylglutaconase, mitochondrial

Reaction: 2-methylfumaryl-CoA + H2O = (3S)-citramalyl-CoA
Mass and charge balanced.
Compounds:
- 2-methylfumaryl-CoA (MNXM1102866; chebi:75635), C26H35N7O19P3S, charge -5, SMILES C/C(=C\C(=O)[O-])C(=O)SCCNC(=O)CCNC(=O)[C@H](O)C(C)(C)COP(=O)([O-])OP(=O)([O-])OC[C@H]1O[C@@H](N2C=NC3=C2N=CN=C3N)[C@H](O)[C@@H]1OP(=O)([O-])[O-]
- H2O (WATER; mnx:WATER), H2O, charge 0, SMILES [H]O[H]
- (3S)-citramalyl-CoA (MNXM163785; chebi:58668), C26H37N7O20P3S, charge -5, SMILES CC(C)(COP(=O)([O-])OP(=O)([O-])OC[C@H]1O[C@@H](N2C=NC3=C2N=CN=C3N)[C@H](O)[C@@H]1OP(=O)([O-])[O-])[C@@H](O)C(=O)NCCC(=O)NCCSC(=O)C[C@](C)(O)C(=O)[O-]

The same reaction in each source database:
- BiGG MGACONm (Methylglutaconase, mitochondrial): H2O H2O + Mesaconyl-CoA = L-Citramalyl-CoA
- VMH MGACONm: (3S)-citramalyl-CoA(5-) => Water + Mesaconyl-CoA
